Tat (MGI:MGI:98487)
GO-CAM causal activity model. Organism: Mus musculus.

Other statements:
- Tat (located in mitochondrion (part of brain)) [high throughput direct assay: PMID 14651853]
- Tat (located in mitochondrion (part of heart)) [high throughput direct assay: PMID 14651853]
- Tat (located in mitochondrion (part of liver)) [high throughput direct assay: PMID 14651853]
- Tat (located in mitochondrion (part of metanephros)) [high throughput direct assay: PMID 14651853]